Organism: Pseudomonas aeruginosa PAO1
Location: Cytoplasmic
General function: RNA metabolic process, rRNA processing
Specific function: ribosome binding

Gene Ontology:
Component: ribosomal subunit; ribosome
Function: ribosome binding
Process: RNA metabolic process; rRNA processing

Protein: 16S rRNA processing protein RimM (rimM, PA3744)